Pathway figure: Compound–target–pathway subnetwork of 12 compounds relating to AD
Paper: A Computational Systems Pharmacology Approach to Investigate Molecular Mechanisms of Herbal Formula Tian-Ma-Gou-Teng-Yin for Treatment of Alzheimer’s Disease. Tianduanyi Wang, et al. Front Pharmacol. 2018;9:668. PMC6028720, F3
Candidate Homo sapiens genes, from OCR of the figure and alias matching: PRSS1, SIRT2, PLAU, ATAD5, CHEK1, HTR7, HCAR3, SIRT3, DRD1, KIF11, SLC6A4, DRD2, CHRNA4, ADORA2B, SLC18A2, CHRNA7, TRPA1, F3, CHRNB2, CYP2D6, EGFR, TLR9, CYP2C9, GMNN, MAPK10, DHODH, VKORC1, MAOB, EHMT2, BACE1, MAPK14, MAOA, ABCG2, GGPS1, NFE2L2, GSK3B, MVK, CYP3A4, MAPT, CYP19A1, DAO, CYP2A6, PTGS2, PTGS1, PTPN1, ALOX15, CA12, HSD17B10, CBR1, AURKB, PARP1, BCL2, HSD17B1, TNKS2, HPGD, PTGES, POLK, TNKS, MCL1, CDK2, ELANE, HSD17B3, NOX4, ABCC1, SLC6A2, BCHE, ABCB1, TNK2, CES1, PSIP1
Candidate Mus musculus genes, from OCR of the figure and alias matching: Prss1, Sirt2, Plau, Atad5, Chek1, Htr7, htr, Htr2a, Sirt3, Htr6, Htr2c, Drd1, Kif11, Slc6a4, Drd2, Chrna4, Adora2b, Slc18a2, Chrna7, Trpa1, F3, Chrnb2, Egfr, Tlr9, Gmnn, Mapk10, Dhodh, Vkorc1, Maob, Ehmt2, Bace1, Mapk14, Maoa, Abcg2, Ggps1, Nfe2l2, Gsk3b, Mvk, Mapt, Cyp19a1, Dao, Ptgs2, Ptgs1, Ptpn1, Alox15, Hsd17b10, ac, Cbr1, Dh, Aurkb, Parp1, Bcl2, Hsd17b1, Tnks2, Hpgd, Ptges, Polk, Tnks, Mcl1, Cdk2, Elane, Hsd17b3, Nox4, Abcc1, Nos2, Slc6a2, Bche, Tnk2, Psip1

Caption: The compound–target–pathway subnetwork of 12 compounds relating to AD. Compound was denoted by blue triangle, target by magenta circle and pathway by green rectangular. Known compound–target interaction was represented as gray line, predicted compound–target interaction as salmon line and target–pathway association as blue line. This figure was plotted using Cytoscape 3.3.0.
